Glycan: Blood group substance A
KEGG glycan G00266
Also called: (Gal)1 (GalNAc)1 (LFuc)1

Properties:
Mass: 529.5
Composition: (Gal)1 (GalNAc)1 (LFuc)1

References:
Wu AM. Carbohydrate structural units in glycoproteins and polysaccharides as important ligands for Gal and GalNAc reactive lectins. J Biomed Sci 10:676-88 (2003) PMID:14631106
Katayama T et al. Molecular cloning and characterization of Bifidobacterium bifidum 1,2-alpha-L-fucosidase (AfcA), a novel inverting glycosidase (glycoside hydrolase family 95). J Bacteriol 186:4885-93 (2004) PMID:15262925
Dao-Thi MH et al. Crystallization of two related lectins from the legume plant Dolichos biflorus. Acta Crystallogr D Biol Crystallogr 54:1446-9 (1998) PMID:10089534
